Organism: Homo sapiens

Steps in order:

(1) MITF-M dimer binds the MIR211 promoter
Equation: MITF-M dimer + MIR211 gene → MITF-M dimer:MIR211 gene
Compartment: nucleoplasm
The MIR211 gene encoding mircroRNA miR-211 lies in intron 6 of the MITF-M target gene TRPM1, and as such is a co-transcriptional target of MITF-M-mediated regulation (Hunter et al, 1998). miR-211 expression is restricted to the melanocyte lineage, and its expression is frequently downregulated during melanoma progression (Guar et al, 2007; Duncan et al, 1998; Duncan et al, 2001). Direct binding and activation of MITF-M to the TRPM1/miR-211 locus has been demonstrated by ChIP, EMSA and reporter gene assay (Miller et al, 2004; Miller et al, 2005; Strub et al, 2011).
MITF-M-dependent miR-211 expression may contribute to melanocyte development and progression of melanoma through regulation of targets such as POU3F2, SERPINC3, AP1S2, IGFBP5 and SOX11, among others, whose disruption affects invasive properties of cells (Margue et al, 2013; Boyle et al, 2011; Levy et al, 2010; De Luca et al, 2016; reviewed in Goding and Arnheiter, 2019).
Where:
  MITF-M dimer = complex of 2 MITF-M
  MITF-M dimer:MIR211 gene = complex of MITF-M dimer, MIR211 gene
Evidence (PubMed): 15507434, 21258399, 9806836, 26599548, 24039954, 21109473, 31123060, 14744763, 9537257, 21435193, 11208852
Follows, from another pathway: MITF dimerizes
Leads to: step 2

(2) MITF-M-dependent miR-211 expression
Equation: MIR211 gene [nucleoplasm] → mir-211 RISC [cytosol]
Positive regulators: MITF-M dimer:MIR211 gene [nucleoplasm] (active unit: MITF-M dimer)
MIR211, encoding the microRNA miR-211 is an MITF-M-dependent target gene that is expressed in the melanocyte lineage and is frequently downregulated in melanoma (Hunter et al, 1998; Duncan et al, 1998; Duncan et al, 2001). The MIR211 gene falls in intron 6 of TRPM1, itself a direct MITF-M target, making MIR211 an co-transcriptional target (Miller et al, 2004; Miller et al, 2005; Strub et al, 2011). Both TRPM1 and miR-211 have been proposed as regulators of melanogenesis, but the precise roles played by each have not been clearly defined (Miler et al, 2004; Miller et al, 2005; Levy et al, 2010; Boyle et al, 2011; Margue et al, 2013; De Luca et al, 2016; reviewed in Goding and Arnheiter, 2019)
Genes regulated by miR-211 have diverse functions and disruption of expression of some of these target genes affects the invasiveness of melanoma cell lines (Levy et al, 2010; Boyle et al, 2011; Margue et al, 2013; De Luca et al, 2016). One miR-211 target is the transcription factor POU3F2 (also known as BRN2) which has been implicated in the regulation of MITF-M, establishing a feedback loop (Boyle et al, 2011; reviewed in Goding and Arnheiter, 2019; Fane et al, 2019).
Where:
  mir-211 RISC = any of mir-211 nonendonucleolytic RISC, mir-211 Endonucleolytic RISC
  mir-211 nonendonucleolytic RISC = complex of TNRC6 (GW182), MOV10, mir-211 nonendonucleolytic minimal RISC
  TNRC6 (GW182) = any of TNRC6A, TNRC6B, TNRC6C
  mir-211 nonendonucleolytic minimal RISC = complex of mir-211-5p (MIR211), Nonendonucleolytic Argonaute
  Nonendonucleolytic Argonaute = any of AGO1, AGO3, AGO4
  mir-211 Endonucleolytic RISC = complex of mir-211 Endonucleolytic Minimal RISC, TNRC6 (GW182), MOV10
  mir-211 Endonucleolytic Minimal RISC = complex of AGO2, mir-211-5p (MIR211)
Evidence (PubMed): 15507434, 29781575, 21258399, 9806836, 26599548, 21109473, 24039954, 31123060, 14744763, 9537257, 21435193, 11208852
Leads to: step 3

(3) miR-211 RISC binds POU3F2 mRNA
Equation: mir-211 RISC + POU3F mRNA (POU3F2) → mir-211 RISC:POU3F2 mRNA
Compartment: cytosol
miR-211 is an MITF-M-dependent target gene that is expressed in the melanocyte lineage and is frequently downregulated in melanoma (Hunter et al, 1998; Duncan et al, 1998; Duncan et al, 2001). miR-211 has been proposed as a regulator of melanoma cell invasivess through regulation of some of its target genes (Margue et al, 2013; De Luca et al, 2016; Levy et al, 2010).
miR-211 binds to cognate sites in the 3'UTR of the POU3F2 transcript to repress translation (Boyle et al, 2011). Because POU3F2 is itself a regulator of MITF, miR-211 establishes a feedback loop linking between POU3F2 and MITF expression levels (Goodall et al, 2008; Wellbrook et al, 2008; Herbert et al, 2019; reviewed in Goding and Arnheiter, 2019; Fane et al, 2019).
Where:
  mir-211 RISC:POU3F2 mRNA = complex of mir-211 RISC, POU3F mRNA (POU3F2)
Evidence (PubMed): 18829533, 29781575, 9806836, 26599548, 24039954, 21109473, 31123060, 9537257, 21435193, 18628967, 11208852, 30804224
Leads to: step 4

(4) miR-211 represses POU3F2 mRNA translation
Equation: POU3F mRNA (POU3F2) [cytosol] → POU3F2 [nucleoplasm]
Inhibitors (-): mir-211 RISC:POU3F2 mRNA [cytosol] (active unit: mir-211 RISC)
miR-211 is an MITF-M-dependent target gene that is expressed in the melanocyte lineage and is frequently downregulated in melanoma (Hunter et al, 1998; Duncan et al, 1998; Duncan et al, 2001). miR-211 has been proposed as a regulator of melanoma cell invasivess through regulation of some of its target genes (Margue et al, 2013; De Luca et al, 2016; Levy et al, 2010).
miR-211 binds to cognate sites in the 3'UTR of the POU3F2 transcript to repress translation (Boyle et al, 2011). Because POU3F2 is itself a regulator of MITF, miR-211 establishes a feedback loop linking between POU3F2 and MITF expression levels (Goodall et al, 2008; Wellbrook et al, 2008; Herbert et al, 2019; reviewed in Goding and Arnheiter, 2019; Fane et al, 2019).
Evidence (PubMed): 18829533, 29781575, 9806836, 26599548, 24039954, 21109473, 31123060, 9537257, 21435193, 18628967, 11208852, 30804224

(5) MITF-M dimer binds the TRPM1 gene
Equation: MITF-M dimer + TRPM1 gene → MITF-M dimer:TRPM1 gene
Compartment: nucleoplasm
TRPM1 encodes a cation channel that transfers cations into the cytoplasm resulting in membrane depolarization. TRPM1 contains three E-boxes in its promoter that are bound by MITF-M to activate transcription, as assessed by ChIP, EMSA and reporter gene assay (Miller et al, 2004; Miller et al, 2005; Strub et al, 2011). Interestingly, non-sumoylatable MITF-M proteins with mutations at lysine residues 182 and 316 show a higher activity on a TRPM1 promoter construct provided it contains 3 E-boxes, but not when it contains only one E-box (Miller et al, 2005).
The gene for miR-211 is contained in an intron of TRPM1, making the miRNA a co-transcriptional target of MITF-M (Levy et al, 2010; reviewed in Goding and Arnheiter, 2019).
Where:
  MITF-M dimer:TRPM1 gene = complex of MITF-M dimer, TRPM1 gene
Evidence (PubMed): 15507434, 21258399, 31123060, 14744763
Follows, from another pathway: MITF dimerizes
Leads to: step 6

(6) MITF-M-dependent TRPM1 expression
Equation: TRPM1 gene [nucleoplasm] → TRPM1 [plasma membrane]
Positive regulators: MITF-M dimer:TRPM1 gene [nucleoplasm] (active unit: MITF-M dimer)
TRPM1 encodes a cation channel that allows passages of various cations from the extracellular space into the cytoplasm (reviewed in Marini et al, 2023; Chubanov et al, 2023). TRPM1 has been identified as a direct target of MITF-M in melanocytes, retinal pigment epithelial cells and melanoma cells (Hunter et al, 1998; Miller et al, 2004; Miller et al, 2005; Strub et al, 2011). Expression is frequently downregulated during melanoma progression (Duncan et al, 1998; Duncan et al, 2001). The significance of TRPM1 downregulation in melanoma is unclear. Intron 6 of TRPM1 contains the MIR211 gene encoding microRNA miR-211 which is therefore similarly downregulated in melanoma. Targets of miR-211 include the MITF promoter binding protein POU3F2 (also known as BRN2), AP1S2, IGFBP5, SOX11 and SERINC3). How the changes in levels of TRPM1, miR-211 and miR-211 targets contribute to melanoma progression remains to be clarified (Margue et al, 2013; Levy et al, 2010; Boyle et al, 2011; De Luca et al, 2016; reviewed in Goding and Arnheiter, 2019).
Evidence (PubMed): 15507434, 21258399, 37853091, 26599548, 24039954, 21109473, 31123060, 14744763, 21435193, 11208852, 9806836, 37892239, 9537257

(7) MITF-M dimer binds the BCL2 promoter
Equation: MITF-M dimer + BCL2 gene → MITF-M:BCL2 gene
Compartment: nucleoplasm
MITF binds to an E-box element in the promoter of the BCL2 gene in melanocytes and melanoma cells as assessed by ChIP and EMSA, and upregulates its expression (McGill et al, 2002). BCL2 is an anti-apoptotic factor and consistent with this, overexpression of BCL2 reverses the apoptotic death seen in a dominant negative MITF melanoma cell background (McGill et al, 2002; reviewed in Goding and Arnheiter, 2019; Cheli et al, 2010).
Overexpression of BCL2 in melanoma cells lines reduces miR-211 expression and decreased MITF occupancy at promoters of target genes such as MLANA and TRPM1 (De Luca et al, 2016). A direct interaction was demonstrated between MITF and BCL2 in melanoma cells overexpressing BCL2, but with no change in MITF mRNA or protein levels. Instead, overexpression of BCL2 resulted in a significant decrease in the proportion of MITF localized to the nucleus (De Luca et al, 2016).
Where:
  MITF-M:BCL2 gene = complex of MITF-M dimer, BCL2 gene
Evidence (PubMed): 19995375, 26599548, 31123060, 12086670
Follows, from another pathway: MITF dimerizes
Leads to: step 8, step 9

(8) MITF-M-dependent BCL2 expression
Equation: BCL2 gene [nucleoplasm] → BCL2 [mitochondrial outer membrane]
Positive regulators: MITF-M:BCL2 gene [nucleoplasm]
Inhibitors (-): HDAC1:SIN3A:HINT1:MITF-M:BCL2 gene [nucleoplasm] (active unit: HINT1 dimer, HDAC1, SIN3A)
MITF binds to the promoter of the BCL2 gene to upregulate its expression (McGill et al, 2002; Genovese et al, 2012). MITF-dependent regulation of the anti-apoptotic factor BCL2 contributes to the survival of the melanocyte lineage and to the progression of melanoma, as demonstrated by the loss of the melanocyte lineage in BCL2 knockout mice and in cell lines (Yamamura et al, 1996; Trisciuoglio et al, 2005; reviewed in Hou and Pavan, 2008; Cheli et al, 2010; Goding and Arnheiter, 2019; Soengas and Lowe, 2003). Overexpression of BCL2 decreases expression of the MITF target miR-211, decreases the proportion of nuclear MITF and reduces MITF occupancy on promoters of target genes such as GPR143 (also known as MLANA) and TRPM1 (De Luca et al, 2016).
Where:
  HDAC1:SIN3A:HINT1:MITF-M:BCL2 gene = complex of SIN3A, HINT1 dimer, MITF-M dimer, BCL2 gene, HDAC1
  HINT1 dimer = complex of 2 HINT1
Evidence (PubMed): 22647378, 19995375, 12789290, 26599548, 31123060, 12086670, 8758925, 19002157, 15920759

(9) HINT1, SIN3A and HDAC1 bind MITF-M at the BCL2 promoter
Equation: SIN3A + HINT1 dimer + MITF-M:BCL2 gene + HDAC1 → HDAC1:SIN3A:HINT1:MITF-M:BCL2 gene
Compartment: nucleoplasm
HINT1 is a repressor of MITF activity that binds to the BCL2 and CCND1 promoters in melanoma cells as assessed by ChIP. Expression of HINT1 decreases expression of BCL2 and CCND1 reporter genes in melanoma cell lines, and cells treated with anti-HINT1 siRNA show elevated levels of BCL2 and CCND1 mRNA and protein. HINT1 co-immunoprecipitates with both MITF and also with the transcriptional co-repressors SIN3A and HDAC1. Overexpression of HINT1 causes a decrease in cellular proliferation, promotes apoptosis and reduces tumor formation in nude mice; these effects are partially reversed upon ectopic expression of BCL2 and CCND1 (Genovese et al, 2012; reviewed in Hartman and Czyz, 2015).
Evidence (PubMed): 22647378, 25142731

(10) MITF-M dimer binds the BIRC7 promoter
Equation: MITF-M dimer + BIRC7 gene → MITF-M dimer:BIRC7gene
Compartment: nucleoplasm
MITF-M binds to two consensus elements in the promoter of the BIRC7 gene in melanoma cell lines as assessed by ChIP and EMSA (Dynek et al, 2008; Strub et al, 2011). Stimulation of MITF-M with cAMP in melanocytes also causes upregulation of BIRC7 mRNA and protein levels (Dynek et al, 2008). BIRC7 is an anti-apoptotic protein, and consistent with this, melanoma cells show lower survival when MITF expression is ablated with siRNA (Dynek et al, 2008; reviewed in Saleem et al, 2013; Liu et al, 2007; Goding and Arnheiter, 2019).
Where:
  MITF-M dimer:BIRC7gene = complex of MITF-M dimer, BIRC7 gene
Evidence (PubMed): 21258399, 18451137, 23790005, 31123060, 17218055
Follows, from another pathway: MITF dimerizes
Leads to: step 11

(11) MITF-M-dependent BIRC7 gene expression
Equation: BIRC7 gene [nucleoplasm] → BIRC7 [cytosol]
Positive regulators: MITF-M dimer:BIRC7gene [nucleoplasm] (active unit: MITF-M dimer)
Expression of the anti-apoptotic factor BIRC7 is regulated in melanoma and melanocyte cells by the binding of MITF-M to two consensus regions in its promoter (Dynek et al, 2008; Strub et al, 2007; reviewed in Goding and Arnheiter, 2019).
Evidence (PubMed): 21258399, 18451137, 31123060

(12) MITF-M dimer binds the BCL2A1 gene
Equation: MITF-M dimer + BCL2A1 gene → MITF-M dimer:BCL2A1 gene
Compartment: nucleoplasm
BCL2A1 is a anti-apoptotic member of the BCL2 family that is specifically upregulated in melanomas compared to other examined cancer types, and is genomically amplified in 30% of melanomas (Haq et al, 2013). BCL2A1 is expressed at high levels in melanoma cell lines and at a lower level in melanocytes, and is essential for survival in MITF- and BCL2A1-amplified lines (Haq et al, 2013). Expression of BCL2A1 is driven in part by the binding of MITF-M to an E-box element in the promoter as assessed by ChIP and reporter gene assay, and mutation of the E-box abrogates MITF-dependent expression (Strub et al, 2011; Haq et al, 2013). Suppression of BCL2A1 expression in melanoma cell lines inhibits cell growth and reduces the tumorigenicity in mouse xenografts (Haq et al, 2013; reviewed Hartman and Czyz, 2015).
Where:
  MITF-M dimer:BCL2A1 gene = complex of MITF-M dimer, BCL2A1 gene
Evidence (PubMed): 21258399, 25142731, 23447565
Follows, from another pathway: MITF dimerizes
Leads to: step 13

(13) MITF-M-dependent BCL2A1 gene expression
Equation: BCL2A1 gene [nucleoplasm] → BCL2A1 [cytosol]
Positive regulators: MITF-M dimer:BCL2A1 gene [nucleoplasm] (active unit: MITF-M dimer)
BCL2A1 is an antiapoptotic member of the BCL2 family. It is expressed at low levels in the primary melanocytes and expressed at a higher level in a number of melanoma cell lines. The BCL2A1 gene is amplified in 30% of melanomas, a genetic alteration that appears unique to this cancer type and is not seen in other cancers examined. BCL2A1 expression is essential for survival in BCL2A1-amplified melanomas, and depends in part on the binding of MITF to an E-box element in the promoter (Haq et al, 2013; Strub et al, 2011; reviewed in Hartman and Czyz, 2015).
Evidence (PubMed): 21258399, 25142731, 23447565

(14) MITF-M dimer binds the DICER1 gene
Equation: MITF-M dimer + DICER1 gene → MITF-M dimer:DICER1 gene
Compartment: nucleoplasm
MITF binds to promoter elements in the upstream regulatory region of the DICER1 gene to activate it expression as assessed by ChIP, reporter gene assay and qRT-PCR (Levy et al, 2010).
The DICER1 gene encodes the RNase III endonuclease that plays a key role in generation of mature microRNAs for post-transcriptional gene silencing. DICER1 expression is essential for melanocyte survival in vitro and in vivo (Levy et al, 2010). MITF-mediated expression of DICER1 may contribute to melanocyte survival through its processing of the miR17~92 cluster, which targets the pro-apoptotic factor BIM1 (also known as BCL2L11) (Levy et al, 2010; Yamamura et al, 1996; Trisciuoglio et al, 2005; Fontana et al, 2008; Koralov et al, 2008; Ventura et al, 2008; Xiao et al, 2008; reviewed in Mendell et al, 2008; Goding and Arnheiter, 2019).
Where:
  MITF-M dimer:DICER1 gene = complex of MITF-M dimer, DICER1 gene
Evidence (PubMed): 18493594, 20550935, 31123060, 18327259, 8758925, 18329372, 18423194, 15920759, 18329371
Follows, from another pathway: MITF dimerizes
Leads to: step 15

(15) MITF-M dependent DICER1 gene expression
Equation: DICER1 gene [nucleoplasm] → DICER1 [cytosol]
Positive regulators: MITF-M dimer:DICER1 gene [nucleoplasm] (active unit: MITF-M dimer)
The DICER1 gene encodes the RNase III endonuclease that plays a key role in generation of mature microRNAs for post-transcriptional gene silencing. DICER1 expression is essential for melanocyte survival in vitro and in vivo (Levy et al, 2010). MITF-mediated expression of DICER1 may contribute to melanocyte survival through its processing of the miR17~92 cluster, which targets the pro-apoptotic factor BIM1 (also known as BCL2L11) (Levy et al, 2010; Yamamura et al, 1996; Trisciuoglio et al, 2005; Fontana et al, 2008; Koralov et al, 2008; Ventura et al, 2008; Xiao et al, 2008; reviewed in Mendell et al, 2008; Goding and Arnheiter, 2019).
Evidence (PubMed): 18493594, 20550935, 31123060, 18327259, 8758925, 18329372, 18423194, 15920759, 18329371

Participating genes (19): AGO1, AGO2, AGO3, AGO4, BCL2, BCL2A1, BIRC7, DICER1, HDAC1, HINT1, MIR211, MITF, MOV10, POU3F2, SIN3A, TNRC6A, TNRC6B, TNRC6C, TRPM1

Pathway: Regulation of MITF-M-dependent genes involved in apoptosis
Reactome R-HSA-9824594

Part of: MITF-M-dependent gene expression

MITF contributes to cellular survival through regulation of anti-apoptotic factors such as BCL2 and BIRC7 (McGill et al, 2002; Dynek et al, 2008; Strub et al, 2011; reviewed in Cheli et al, 2010). Consistent with this, MITF is required for survival of melanoblasts during embryogenesis (Hodgkinson et al, 1993; Opdecamp et al, 1997; Nakayama et al, 1998). MITF may also contribute to survival through regulation of DICER, which in turn regulates expression of a number of genes by virtue of its processing of microRNAs (Levy et al, 2010).
Evidence (PubMed): 19995375, 21258399, 20550935, 18451137, 9510032, 9199364, 12086670, 8343963